MNXR163433: reaction in the MetaNetX namespace

Reaction: Protoemetine = 6-O-methyldeacetylisoipecoside aglycone
Not balanced or not checked.

The same reaction in each source database:
- KEGG R11683: 6-O-Methyl-N-deacetylisoipecoside aglycon <=> Protoemetine
